Parageobacillus thermoglucosidasius NCIMB 11955 genome-scale model (BioModels BIOMD0000001084): 00473 - D-Alanine metabolism
Organism: Parageobacillus thermoglucosidasius
4 reactions and 4 genes.

1. alanine racemase (ALAR), EC 5.1.1.1
   L-Alanine ⇌ D-Alanine  (cytosol)
   Genes: RTMO00353

2. D-Alanine:2-oxoglutarate aminotransferase (ALATA_D), EC 2.6.1.21
   D-Alanine + 2-Oxoglutarate → D-Glutamate + Pyruvate  (cytosol)
   Genes: RTMO04036 or RTMO01867

3. D-Phenylalanine:2-oxoglutarate aminotransferase (PHEAKGAT), EC 2.6.1.21
   D-Phenylalanine + 2-Oxoglutarate ⇌ Phenylpyruvate + D-Glutamate  (cytosol)
   Genes: RTMO04036 or RTMO01867

4. D-alanine:D-alanine ligase (ADP-forming) (ALAALAr), EC 6.3.2.4
   2 D-Alanine + ATP → D-Alanyl-D-alanine + H+ + ADP + Orthophosphate  (cytosol)
   Genes: RTMO00343